Lambda interferon
Organism: Homo sapiens
Source: UniProt family, family

Members (4):
1. IFNL1, IFNL2, IFNL3, IFNL4